Guanylate cyclase

Organism: Homo sapiens
Cofactors: Heme

Reactions catalysed:
Guanosine triphosphate => Guanosine 2',3'-cyclic phosphate  + Pyrophosphate

Subunits:
Guanylate cyclase soluble subunit alpha-2 (GUCY1A2, UniProt P33402), EC 4.6.1.2. Has guanylyl cyclase on binding to the beta-1 subunit. Isoform 2 acts as a negative regulator of guanylyl cyclase activity as it forms non-functional heterodimers with the beta subunits.
Guanylate cyclase soluble subunit beta-1 (GUCY1B3, UniProt Q02153), EC 4.6.1.2